alpha-D-Glc-(1->2)-alpha-D-Glc-(1->3)-[alpha-D-Gal-(1->6)]-alpha-D-Glc-(1->3)-[L-alpha-D-Hep-(1->7)]-4-O-PO3(2-)-L-alpha-D-Hep-(1->3)-4-O-PO3(2-)-L-alpha-D-Hep-(1->5)-[alpha-Kdo-(2->4)]-alpha-Kdo-(2->6)-lipid A (cpd40123) in ModelSEED biochemistry

formula C155H270N2O83P4, charge -10; SMILES CCCCCCCCCCCCCC(=O)O[C@H](CCCCCCCCCCC)CC(=O)O[C@@H]1[C@@H](NC(=O)C[C@@H](CCCCCCCCCCC)OC(=O)CCCCCCCCCCC)[C@H](OC[C@H]2O[C@H](OP(=O)([O-])[O-])[C@H](NC(=O)C[C@H](O)CCCCCCCCCCC)[C@@H](OC(=O)C[C@H](O)CCCCCCCCCCC)[C@@H]2O)O[C@H](CO[C@]2(C(=O)[O-])C[C@@H](O[C@]3(C(=O)[O-])C[C@@H](O)[C@@H](O)[C@@H]([C@H](O)CO)O3)[C@@H](O[C@H]3O[C@H]([C@@H](O)CO)[C@@H](OP(=O)([O-])[O-])[C@H](O[C@H]4O[C@H]([C@@H](O)COC5O[C@H]([C@@H](O)CO)[C@@H](O)[C@H](O)[C@@H]5O)[C@@H](OP(=O)([O-])[O-])[C@H](OC5O[C@H](COC6O[C@H](CO)[C@H](O)[C@H](O)[C@H]6O)[C@@H](O)[C@H](OC6O[C@H](CO)[C@@H](O)[C@H](O)[C@H]6OC6O[C@H](CO)[C@@H](O)[C@H](O)[C@H]6O)[C@H]5O)[C@@H]4O)[C@@H]3O)[C@@H]([C@H](O)CO)O2)[C@H]1OP(=O)([O-])[O-]; InChIKey DNFPUONWCBGXPM-AZUGHDOASA-D

Synonyms: galactosyl-glucosyl3-heptosyl3-KDO2-lipid A-bisphosphate(10-)

ChEBI 62003

Formed in:
- UDP-glucose + alpha-D-Glc-(1->3)-[alpha-D-Gal-(1->6)]-alpha-D-Glc-(1->3)-[L-alpha-D-Hep-(1->7)]-4-O-PO3(2-)-L-alpha-D-Hep-(1->3)-4-O-PO3(2-)-L-alpha-D-Hep-(1->5)-[alpha-Kdo-(2->4)]-alpha-Kdo-(2->6)-lipid A => UDP + H+ + alpha-D-Glc-(1->2)-alpha-D-Glc-(1->3)-[alpha-D-Gal-(1->6)]-alpha-D-Glc-(1->3)-[L-alpha-D-Hep-(1->7)]-4-O-PO3(2-)-L-alpha-D-Hep-(1->3)-4-O-PO3(2-)-L-alpha-D-Hep-(1->5)-[alpha-Kdo-(2->4)]-alpha-Kdo-(2->6)-lipid A (rxn49923)
Consumed in:
- ADP-L-glycero-D-manno-heptose + alpha-D-Glc-(1->2)-alpha-D-Glc-(1->3)-[alpha-D-Gal-(1->6)]-alpha-D-Glc-(1->3)-[L-alpha-D-Hep-(1->7)]-4-O-PO3(2-)-L-alpha-D-Hep-(1->3)-4-O-PO3(2-)-L-alpha-D-Hep-(1->5)-[alpha-Kdo-(2->4)]-alpha-Kdo-(2->6)-lipid A => ADP + H+ + lipid A-core (rxn49924)